Pathway: protoporphyrin-IX biosynthesis
Organism: Paramagnetospirillum magneticum (strain ATCC 700264 / AMB-1) (Magnetospirillum magneticum)

Class: Porphyrin-containing compound metabolism

Sub-pathway: coproporphyrinogen-III from 5-aminolevulinate
Step 4 of 4: Uroporphyrinogen decarboxylase, gene hemE (amb4550), UniProt Q2VYH1, EC 4.1.1.37
  uroporphyrinogen III + 4 H(+) = coproporphyrinogen III + 4 CO2 [RHEA:19865]
  Location: Cytoplasm
  Function: Catalyzes the decarboxylation of four acetate groups of uroporphyrinogen-III to yield coproporphyrinogen-III.
  Evidence for the pathway: by sequence model
